Pathway figure: Comparative analysis of sterol acquisition in the oomycetes Saprolegnia parasitica and Phytophthora infestans
Paper: Comparative analysis of sterol acquisition in the oomycetes Saprolegnia parasitica and Phytophthora infestans. Paul Dahlin, et al. PLoS One. 2017;12(2):e0170873. PMC5289490, Fig 5

Caption: Synthesis steps are indicated by the gene (SPRG_xxxxx) predicted to encode the responsible enzyme. An asterisk (*) highlights those sterols which were previously extracted from Saprolegniales species. All sterols highlighted in grey boxes were identified in S. parasitica mycelium during this study. Zymosterol is shown larger than other sterols to highlight its role as a branching point between multiple synthetic routes.
